Relations of Homo sapiens GDAP1 in Comparative Toxicogenomics Database, through Pathway Commons
Gene-to-gene relations here were derived automatically, often by joining two papers through a shared chemical. They need not mean that one gene acts on the other.

GDAP1 has its expression controlled by FGF2 [PMID 37664457]; NOG [PMID 27188386].
GDAP1 is affected by 1-nitropyrene [PMID 19041380]; BKM120 [PMID 36139627]; CGP 52608 [PMID 28238834]; FR900359 [PMID 37730182]; N(alpha)-methyl-L-tryptophan [PMID 31054353]; all-trans-retinoic acid [PMID 21934132]; avobenzone [PMID 31016361]; benzo[a]pyrene [PMID 27901495]; cisplatin [PMID 27594783]; coumarin [PMID 35688186]; cyclosporin A [PMID 25562108]; dicrotophos [PMID 28302478]; dorsomorphin [PMID 27188386]; ethyl methanesulfonate [PMID 23649840]; formaldehyde [PMID 23649840]; methyl methanesulfonate [PMID 23649840]; paracetamol [PMID 26690555]; perfluorooctanoic acid [PMID 26879310]; quinolin-8-ol [PMID 21632981]; rotenone [PMID 29955902]; sodium arsenite [PMID 22714537, 29319823]; sotorasib [PMID 36139627]; trametinib [PMID 36139627]; trichostatin A [PMID 24935251]; valproic acid [PMID 23179753, 24383497, 24935251, 25192806, 25979313, 26272509 and 3 more].
GDAP1 is in a complex with RORA.